# MYB29 regulon

Organism: Arabidopsis thaliana
Source: ATRM (Arabidopsis Transcriptional Regulatory Map)

Activated targets (4):
- CYP79F2 (AT1G16400), cytochrome P450, family 79, subfamily F, polypeptide 2: PMID 17420480
- CYP79F1 (AT1G16410), cytochrome p450 79f1: PMID 17420480
- CYP83A1 (AT4G13770), cytochrome P450, family 83, subfamily A, polypeptide 1: PMID 17420480
- MAM1 (AT5G23010), methylthioalkylmalate synthase 1: PMID 18042203

Repressed targets (1):
- MYB28 (AT5G61420), myb domain protein 28: PMID 20348214

Regulator gene: AT5G07690, myb domain protein 29
